UDP-N-acetyl-alpha-D-glucosamine biosynthesis in Thermotoga maritima (strain ATCC 43589 / DSM 3109 / JCM 10099 / NBRC 100826 / MSB8)

Class: Nucleotide-sugar biosynthesis

Sub-pathway: N-acetyl-alpha-D-glucosamine 1-phosphate from alpha-D-glucosamine 6-phosphate (route II)
Step 2 of 2: Bifunctional protein GlmU, gene glmU (TM_1629), UniProt Q9X1W4, EC 2.7.7.23, 2.3.1.157
  alpha-D-glucosamine 1-phosphate + acetyl-CoA = N-acetyl-alpha-D-glucosamine 1-phosphate + CoA + H(+) [RHEA:13725]
  N-acetyl-alpha-D-glucosamine 1-phosphate + UTP + H(+) = UDP-N-acetyl-alpha-D-glucosamine + diphosphate [RHEA:13509]
  Cofactors: Mg(2+)
  Location: Cytoplasm
  Evidence for the pathway: by sequence model

Sub-pathway: UDP-N-acetyl-alpha-D-glucosamine from N-acetyl-alpha-D-glucosamine 1-phosphate
Step 1 of 1: Bifunctional protein GlmU, gene glmU (TM_1629), UniProt Q9X1W4, EC 2.7.7.23, 2.3.1.157
  alpha-D-glucosamine 1-phosphate + acetyl-CoA = N-acetyl-alpha-D-glucosamine 1-phosphate + CoA + H(+) [RHEA:13725]
  N-acetyl-alpha-D-glucosamine 1-phosphate + UTP + H(+) = UDP-N-acetyl-alpha-D-glucosamine + diphosphate [RHEA:13509]
  Cofactors: Mg(2+)
  Location: Cytoplasm
  Function: Catalyzes the last two sequential reactions in the de novo biosynthetic pathway for UDP-N-acetylglucosamine (UDP-GlcNAc). The C-terminal domain catalyzes the transfer of acetyl group from acetyl coenzyme A to glucosamine-1-phosphate (GlcN-1-P) to produce N-acetylglucosamine-1-phosphate (GlcNAc-1-P), which is converted into UDP-GlcNAc by the transfer of uridine 5-monophosphate (from uridine 5-triphosphate), a reaction catalyzed by the N-terminal domain.
  Evidence for the pathway: by sequence model
